TFDP1
Organism: Homo sapiens
Identifier: Q14186
Protein name: Transcription factor Dp-1

Regulation collected from pathway and interaction resources:
1. E2F1 (Transcription factor E2F1) activates TFDP1 [Cui2007, DIP, HINT, HPRD, IntAct, Lit-BM-17, SIGNOR, Wang; PMID 7739537, 8657117, 8816798, 9464260, 15133492, 16360038, 22327218, 22629304, 34591642, 7892279, 8405995, 9199321, 9704927, 8816502, 20211142, 25368385, 27705803, 9501179, 9780002, 8832394]
2. CCNA1 (Cyclin-A1) acts on TFDP1 [ACSN; PMID 11980909, 15123636, 15133492, 15558010, 15840440, 16123593, 16135794, 16213134, 9556498, 9736735]
3. CCNA2 (Cyclin-A2) activates TFDP1 [ACSN, Wang; PMID 11980909, 15123636, 15133492, 15558010, 15840440, 16123593, 16135794, 16213134, 9556498, 9736735]
4. CCND1 (G1/S-specific cyclin-D1) inhibits TFDP1 [ACSN, Wang; PMID 10385618, 10498883, 10778858, 11520855, 7736585, 9190208, 9315635, 9425340, 9736735]
5. CCND2 (G1/S-specific cyclin-D2) inhibits TFDP1 [ACSN, Wang; PMID 10385618, 10498883, 10778858, 11520855, 7736585, 9190208, 9315635, 9425340, 9736735]
6. CCND3 (G1/S-specific cyclin-D3) inhibits TFDP1 [ACSN, Wang; PMID 10385618, 10498883, 10778858, 11520855, 7736585, 9190208, 9315635, 9425340, 9736735]
7. CDK4 (Cyclin-dependent kinase 4) inhibits TFDP1 [ACSN, Wang; PMID 10385618, 10498883, 10778858, 11520855, 7736585, 9190208, 9315635, 9425340, 9736735]
8. CDK6 (Cyclin-dependent kinase 6) inhibits TFDP1 [ACSN, Wang; PMID 10385618, 10498883, 10778858, 11520855, 7736585, 9190208, 9315635, 9425340, 9736735]
9. CDKN1A (Cyclin-dependent kinase inhibitor 1) inhibits TFDP1 [ACSN, Wang; PMID 10385618, 10498883, 10778858, 11520855, 7736585, 9190208, 9315635, 9425340, 9736735]
10. CDKN1B (Cyclin-dependent kinase inhibitor 1B) acts on TFDP1 [ACSN; PMID 10385618, 10498883, 10778858, 11520855, 7736585, 9190208, 9315635, 9425340]
11. CDK2 (Cyclin-dependent kinase 2) activates TFDP1 [ACSN, HINT, Wang; PMID 11420722, 12006580, 9315635, 25852190, 33961781, 9199321]
12. E2F2 (Transcription factor E2F2) activates TFDP1 [DIP, HPRD, IntAct, SIGNOR, SPIKE, Wang; PMID 7739537, 8657117, 8755520, 20211142, 8832394, 16189514]
13. E2F3 (Transcription factor E2F3) activates TFDP1 [DIP, HPRD, SIGNOR, Wang; PMID 8657117, 7739537, 8755520, 8832394]
14. RBL1 (Retinoblastoma-like protein 1) activates TFDP1 [CancerCellMap, Cui2007, DIP, HINT, NetPath, Wang; PMID 12150994, 7958925, 7739537, 28439018]
15. ATM (Serine-protein kinase ATM) activates TFDP1 [ACSN, Wang; PMID 15140942, 15494392, 15838517]
16. CCNE1 (G1/S-specific cyclin-E1) activates TFDP1 [ACSN, Wang; PMID 11420722, 12006580, 9315635]
17. CCNE2 (G1/S-specific cyclin-E2) acts on TFDP1 [ACSN; PMID 11420722, 12006580, 9315635]
18. CREBBP (Histone lysine acetyltransferase CREBBP) acts on TFDP1 [ACSN, Wang; PMID 10753885, 15123636, 15126619]
19. EP300 (Histone acetyltransferase p300) acts on TFDP1 [ACSN, Wang; PMID 10753885, 15123636, 15126619]
20. RB1 (Retinoblastoma-associated protein) activates TFDP1 [Cui2007, DIP, HINT, Wang; PMID 7739537, 16360038, 34591612]
21. CDK3 (Cyclin-dependent kinase 3) acts on TFDP1 [ACSN, PhosphoPoint; PMID 15838516]
22. MYC (Myc proto-oncogene protein) activates TFDP1 [SPIKE; PMID 11139609]
23. SMAD3 (SMAD family member 3) activates TFDP1 [NetPath, Wang; PMID 12150994]
24. SMAD4 (SMAD family member 4) activates TFDP1 [CancerCellMap, NetPath, Wang; PMID 12150994]
25. SOCS3 (Suppressor of cytokine signaling 3) inhibits TFDP1 [InnateDB, Lit-BM-17, Wang; PMID 18687693]
26. Signalling regulators without a cited paper, each inhibits TFDP1: CDKN2A [Wang]
27. Signalling regulators without a cited paper, each acts on TFDP1: CHEK1 [HPRD, PhosphoSite, iPTMnet, phosphoELM]
28. Signalling regulators without a cited paper, each activates TFDP1: SMAD2, TRIM28 [Wang]
29. ESR2 (Estrogen receptor beta) induces transcription of TFDP1 [HTRI, HTRIdb, DoRothEA confidence D; PMID 20034404]
30. RB1 (Retinoblastoma-associated protein) represses transcription of TFDP1 [TRRUST; PMID 8223441]
31. RBL1 (Retinoblastoma-like protein 1) represses transcription of TFDP1 [TRRUST; PMID 8223441]
32. Phosphorylation at Ser23 by CHEK1 [HPRD, PhosphoSite, phosphoELM]
33. Binding partners, no direction known: E2F4 [CancerCellMap, DIP, HINT, HPRD, HuRI, IntAct, Lit-BM-17, NetPath, Wang; PMID 12150994, 7958925, 8657117, 16360038, 28439018, 7892279, 7958924, 9199321, 9343408, 10540350, 32296183, 27705803, 9501179]; E2F5 [CancerCellMap, DIP, HINT, HPRD, Lit-BM-17, NetPath, Wang; PMID 12150994, 7760804, 9464260, 28439018, 7892279, 27705803]; E2F6 [HINT, HPRD, HuRI, IntAct, SPIKE, Wang; PMID 26871637, 33961781, 9704927, 15536069, 9501179, 16189514, 20211142, 25416956, 32296183]; MAX [HINT, IntAct; PMID 25609649, 33961781]; RBL2 [CancerCellMap, NetPath, Wang; PMID 7760804, 8657117]; TFDP1 [CancerCellMap, HINT, NetPath; PMID 12150994, 28439018, 7760804, 7958925, 8657117]; TP53 [HINT, HPRD, SPIKE; PMID 8557038, 8816502, 16713569]

Intercellular roles and location: intracellular
NetPath pathways: Transforming growth factor beta (TGF-beta) receptor